Regulation of DNA synthesis by Mec1-checkpoint pathway
Coordination of DNA synthesis and replicative unwinding by the S-phase checkpoint pathways. Marina N. Nedelcheva-Veleva, et al. Nucleic Acids Res. 2006 Sep;34(15):4138-4146. PMC1616944, Figure 1

Regulation of DNA synthesis by Mec1-checkpoint pathway. (A) Replication fork during unperturbed DNA replication. (B) Regulation of DNA synthesis and replicative unwinding when DNA synthesis is disturbed. (C) The presence of extensive single stranded loops in mrc1, csm3 and tof1 mutants impeding the passage through a cohesin ring and the establishment of sister chromatid cohesion.

Automatic matches of the figure's words to Homo sapiens gene names (unchecked): MCM2, MCM4, MCM3, MCM9, SMC3, MCMDC2, RPA3, RPA2, MCM5, MRC1, MCM8, PCNA, RPA1, ATR, MCM7, CHEK2, MCM6, RAD21, CDA
